Organism: Homo sapiens

Regulation collected from pathway and interaction resources:
1. CSNK2A1 (Casein kinase II subunit alpha) activates [this gene product] [HINT, IntAct, SIGNOR, iPTMnet; PMID 32707033, 35271311, 22113938, 15199154, 16809543]
2. SPOP (Speckle-type POZ protein) inhibits [this gene product] [HINT, SIGNOR; PMID 25278611, 28805822, 34795264]
3. AURKB (Aurora kinase B) acts on [this gene product] [PhosphoSite, iPTMnet; PMID 21282377]
4. CUL1+FBXW7+SKP1 complex inhibits [this gene product] [SIGNOR; PMID 21282377]
5. CUL3+RBX1+SKP1 complex inhibits [this gene product] [SIGNOR; PMID 25278611]
6. GSK3B (Glycogen synthase kinase-3 beta) inhibits [this gene product] [SIGNOR; PMID 21282377]
7. Signalling regulators without a cited paper, each inhibits [this gene product]: TP53 [Wang]
8. AR (Androgen receptor) regulates transcription of [this gene product] [HTRIdb; PMID 20610535]
9. FOXP3 (Forkhead box protein P3) regulates transcription of [this gene product] [HTRIdb; PMID 20554955]
10. YY1 (Transcriptional repressor protein YY1) induces transcription of [this gene product] [ARACNe-GTEx, ExTRI, FANTOM4, NTNU.Curated, TRRUST, DoRothEA confidence A; PMID 12483538]
11. hsa-miR-138-5p targets the mRNA of [this gene product] [miRTarBase; PMID 32736520]
12. Phosphorylation at Ser32 by CSNK2A1 [PhosphoSite, SIGNOR; PMID 15199154, 16809543]
13. Ubiquitination at Lys57 by SKP1 [SIGNOR; PMID 25278611]; RBX1 [SIGNOR; PMID 25278611]; CUL3 [SIGNOR; PMID 25278611]
14. Phosphorylation at Thr67 by GSK3B [SIGNOR; PMID 21282377]; AURKB [PhosphoSite]
15. Ubiquitination at Lys84 by SKP1 [SIGNOR; PMID 25278611]; RBX1 [SIGNOR; PMID 25278611]; CUL3 [SIGNOR; PMID 25278611]
16. Ubiquitination at Lys137 by SKP1 [SIGNOR; PMID 25278611]; RBX1 [SIGNOR; PMID 25278611]; CUL3 [SIGNOR; PMID 25278611]
17. Phosphorylation at Ser243 by CSNK2A1 [PhosphoSite]
18. Phosphorylation at Ser244 by CSNK2A1 [PhosphoSite]
19. Phosphorylation at Ser251 by CSNK2A1 [PhosphoSite]
20. Ubiquitination at Lys284 by SKP1 [SIGNOR; PMID 25278611]; RBX1 [SIGNOR; PMID 25278611]; CUL3 [SIGNOR; PMID 25278611]
21. Phosphorylation at Ser301 by CSNK2A1 [PhosphoSite]
22. Phosphorylation at Ser303 by CSNK2A1 [PhosphoSite]
23. Phosphorylation at Ser306 by CSNK2A1 [PhosphoSite]
24. Ubiquitination at Lys331 by SKP1 [SIGNOR; PMID 25278611]; RBX1 [SIGNOR; PMID 25278611]; CUL3 [SIGNOR; PMID 25278611]
25. Ubiquitination at Lys344 by SKP1 [SIGNOR; PMID 25278611]; RBX1 [SIGNOR; PMID 25278611]; CUL3 [SIGNOR; PMID 25278611]
26. Ubiquitination at Lys349 by SKP1 [SIGNOR; PMID 25278611]; RBX1 [SIGNOR; PMID 25278611]; CUL3 [SIGNOR; PMID 25278611]
27. Binding partners, no direction known: AP2A1 [HPRD, SPIKE; PMID 12595566, 16189514]; SRRM1 [BioGRID, HPRD; PMID 10908574]; TFAP2A [HPRD, SPIKE; PMID 12595566, 16189514]

Intercellular roles and location: intracellular

Target: DEK
Identifier: P35659
Protein name: Protein DEK